SLC7A6 (Homo sapiens): relations recorded in HumanCyc
Pathway Commons derived these pairs by rule from the database's reactions. Any PMIDs belong to those reactions, and may not test the pair.

SLC7A6 catalyses a step that follows the step catalysed by ADPRH; ASL [PMID 2263616, 3463959, 6784763, 9256435, 9878049, 10903140 and 6 more]; SLC7A5 [PMID 11546643, 12634921, 14770309, 14770310, 18195088, 19035290].
SLC7A6 catalyses a step that precedes the step catalysed by ARG1 [PMID 1008818, 2241902, 2515788, 14770309, 14770310]; ARG2 [PMID 11370664, 16128822]; ASNS [PMID 2564390, 2886907, 11546643, 14770309, 14770310, 18195088]; AZIN2 [PMID 14738999]; BCAT1 [PMID 6933702, 9165094, 11546643, 14770309, 14770310, 18195088]; BCAT2 [PMID 6933702]; CAD [PMID 19472, 6469715, 10347152, 11546643, 12739169, 14770309 and 2 more]; CTPS1 [PMID 16179339]; CTPS2 [PMID 10899599, 11546643, 14770309, 14770310, 16179339, 18195088]; GATM [PMID 3800397, 8547310, 14770309, 14770310]; GFPT1 [PMID 1460020, 10198162, 11546643, 11842094, 14770309, 14770310 and 1 more]; GFPT2 [PMID 1460020, 10198162, 11546643, 11842094, 14770309, 14770310 and 1 more]; GLS [PMID 10719215]; GLS2 [PMID 17267261]; GMPS [PMID 8089153, 11546643, 14770309, 14770310, 18195088]; IL4I1; KYAT1 [PMID 7883047]; LARS1 [PMID 9878049, 10903140, 16055448]; LARS2; NADSYN1 [PMID 11546643, 12547821, 14770309, 14770310, 18195088]; NOS1 [PMID 8879752]; NOS2 [PMID 7692964, 8910438]; NOS3 [PMID 7515611, 7545544, 7558036, 14770309, 14770310, 18042542]; PFAS [PMID 8110788]; PPAT [PMID 8106516, 8380692, 9108165, 11546643, 14770309, 14770310 and 1 more].
SLC7A6 catalyses a step that precedes the step catalysed by QARS1 [PMID 9878049, 10903140, 16055448]; RARS1 [PMID 9878049, 10903140, 16055448]; RARS2; SLC3A2 [PMID 200, 1348489, 1376926, 7534987, 8954799, 10391915 and 16 more]; SLC7A5 [PMID 11546643, 12634921, 14770309, 14770310, 18195088, 19035290].
SLC7A6 controls transport of the chemical L-argininium(1+) [PMID 9878049, 10903140, 11546643, 14770309, 14770310, 18195088]; L-glutamine zwitterion; L-leucine zwitterion [PMID 9878049, 10903140].
SLC7A6 is in a complex with SLC3A2 [PMID 10903140, 11311135, 14681455, 23940088, 36830670].